Pathway figure: Anti-inflammatory mechanism of IL-10
Paper: Obesity, Inflammation, and Lung Injury (OILI): The Good. Cheryl Wang. Mediators Inflamm. 2014;2014:978463. PMC4037577, F5

Caption: The anti-inflammatory mechanism of IL-10. IL-10 activates JAK/STAT signaling pathway, which further activates SCOS3 and anti-inflammatory process. It also polarizes Th1/Th17 to Th2/Treg and M1 to M2, which have anti-inflammatory effect. Moreover, it promotes the switches of IgG1 to IgG3 and IgA1 to IgA2, which have better mucosal protective effect. IL-10 also inhibits phagocytosis. IL-10 is reduced in obesity and this may contribute to the proinflammatory state and possible lung injury.
